Caption: PI3K pathway as affected by IGF2 administration based on Pathway-Express. There are 4 differentially expressed component boxes (blue, down-regulated) corresponding to 3 genes with an impact factor of 35.7. Those genes include type 1A/1B PI3 kinase, P3 5-phosphatase and DG kinase.
Paper: IGF2-Driven PI3 Kinase and TGFβ Signaling Pathways in Chondrogenesis. Kazunori Hamamura, et al. Cell Biol Int. ;32(10):1238-1246. PMC2586935, F5
Pathway figure: PI3K pathway as affected by IGF2 administration based on Pathway-Express
